γ-glutamyl cycle

Source: MetaCyc pathway diagram

Identifier: PWY-4041

Processes:
1. L-cysteinylglycine + H2O => cys + gly
   catalysed by: DUG1; PepN; PepD; cysteinylglycinase / cytosolic leucyl aminopeptidase; aminopeptidase M (needs or is activated by Zn2+) (inhibited by bestatin); PepB (needs or is activated by Mn2+, Ni2+) (inhibited by EDTA); PepA
2. glu + ATP + cys => γ-L-glutamyl-L-cysteine + ADP + phosphate + H+
   catalysed by: EgtA (inhibited by buthionine sulfoximine); glutamate--cysteine ligase (Glutamate--cysteine ligase catalytic subunit, Glutamate--cysteine ligase regulatory subunit) (inhibited by cystamine, glutathione, buthionine sulfoximine); At4g23100 [chloroplast] (needs or is activated by cystamine [chloroplast]) (inhibited by glutathione [chloroplast], buthionine sulfoximine [chloroplast]); GshA (needs or is activated by Mg2+) (inhibited by glutathione, buthionine sulfoximine); glutamate--cysteine ligase (glutamate--cysteine ligase regulatory subunit, glutamate--cysteine ligase catalytic subunit) (inhibited by glutathione); gamma-glutamylcysteine synthetase
3. ATP + γ-L-glutamyl-L-cysteine + gly => glutathione + H+ + phosphate + ADP
   catalysed by: GshB (needs or is activated by Mg2+) (inhibited by 5,5'-dithio-bis-2-nitrobenzoate, GSSG, p-chloromercuribenzoate, adenosine tetraphosphopyridoxal, methotrexate); glutathione synthetase (glutathione synthetase large subunit, glutathione synthetase small subunit) (needs or is activated by K+, Mg2+); glutathione synthetase (inhibited by ADP, phosphate, glutathione); GSH-S
4. glutathione + a proteinogenic amino acid => L-cysteinylglycine + an α-(γ-L-glutamyl)-L-amino acid
   catalysed by: γ-glutamyl transferase 5 (γ-glutamyltransferase 5 small subunit, γ-glutamyltransferase 5 large subunit); GGT1 (inhibited by glutathione [plasma membrane], GSSG [plasma membrane]); Ggt; γ-glutamyl transpeptidase (B3447, B3447)
5. an α-(γ-L-glutamyl)-L-amino acid => an L-amino acid + 5-oxo-L-proline
   catalysed by: γ-glutamyl cyclotransferase
6. ATP + 5-oxo-L-proline + 2 H2O => H+ + glu + phosphate + ADP
   catalysed by: 5-oxo-L-prolinase (needs or is activated by K+, Mg2+); 5-oxo-L-prolinase (5-oxo-L-prolinase small subunit, 5-oxo-L-prolinase large subunit) (needs or is activated by K+, Mg2+); 5-oxoprolinase (PxpA, PxpC, PxpB); 5-oxoprolinase
